Equation: (4S)-4-hydroxy-L-glutamate + 2-oxoglutarate = (4R)-4-hydroxy-2-oxoglutarate + L-glutamate
Participants:
- (4S)-4-hydroxy-L-glutamate [erythro-4-hydroxy-L-glutamate(1−)]: CHEBI:6331; formula C5H8NO5, charge -1; SMILES [NH3+][C@@H](C[C@@H](O)C(=O)[O-])C(=O)[O-]
- 2-oxoglutarate [2-oxoglutarate(2−)]: CHEBI:16810; formula C5H4O5, charge -2; SMILES O=C([O-])CCC(=O)C(=O)[O-]
- (4R)-4-hydroxy-2-oxoglutarate [D-4-hydroxy-2-oxoglutarate(2−)]: CHEBI:62213; formula C5H4O6, charge -2; SMILES O=C([O-])C(=O)C[C@@H](O)C(=O)[O-]
- L-glutamate [L-glutamate(1−)]: CHEBI:29985; formula C5H8NO4, charge -1; SMILES [NH3+][C@@H](CCC(=O)[O-])C(=O)[O-]
Reaction SMILES (left to right): [NH3+][C@@H](C[C@@H](O)C(=O)[O-])C(=O)[O-].O=C([O-])CCC(=O)C(=O)[O-]>>O=C([O-])C(=O)C[C@@H](O)C(=O)[O-].[NH3+][C@@H](CCC(=O)[O-])C(=O)[O-]
Status: approved, chemically balanced.
Specific form of: 4-hydroxy-L-glutamate + 2-oxoglutarate = 4-hydroxy-2-oxoglutarate + L-glutamate (RHEA:10480)

Enzyme classification: EC 2.6.1.23, 4-hydroxyglutamate transaminase
Gene Ontology function: GO:0047578 (4S)-4-hydroxy-L-glutamate:2-oxoglutarate transaminase activity
Cross-references: Reactome R-HSA-6784393.4; KEGG R05052
Rhea entry RHEA:31235.
